Reaction: H2O + Glutaramate <-> NH3 + Glutarate (SABIO-RK)

Rattus norvegicus: omega-amidase (EC 3.5.1.3).
  - Glutaramate + H2O => NH3 + Glutarate; rate law Michaelis-Menten; pH 8, 30 °C; Km(Glutaramate) 0.0031 M, Vmax 7.167e-05 mol s^-1 g^-1